MIR130B: innate immunity interactions
Curated in InnateDB. Organism: Homo sapiens.

- EGR1 interacts with MIR130B (physical association; MIR130B dna). chromatin immunoprecipitation assay, lymphocyte, chronic myeloid leukemia cell line, PMID 20811575